A lipid-related gene of Mus musculus (LIPID MAPS Proteome Database).

Function: Adipocyte-secreted protein (adipokine) that regulates adipogenesis, metabolism and inflammation through activation of the chemokine-like receptor 1 (CMKLR1). Its other ligands include G protein-coupled receptor 1 (GPR1) and chemokine receptor-like 2 (CCRL2). Positively regulates adipocyte differentiation, modulates the expression of adipocyte genes involved in lipid and glucose metabolism and might play a role in angiogenesis, a process essential for the expansion of white adipose tissue. Also acts as a proinflammatory adipokine, causing an increase in secretion of proinflammatory and prodiabetic adipokines, which further impair adipose tissue metabolic function and have negative systemic effects including impaired insulin sensitivity, altered glucose and lipid metabolism, and a decrease in vascular function in other tissues. Can have both pro- and anti-inflammatory properties depending on the modality of enzymatic cleavage by different classes of proteases. Acts as a chemotactic factor for leukocyte populations expressing CMKLR1, particularly immature plasmacytoid dendritic cells, but also immature myeloid DCs, macrophages and natural killer cells. Exerts an anti-inflammatory role by preventing TNF/TNFA-induced VCAM1 expression and monocytes adhesion in vascular endothelial cells. The effect is mediated via inhibiting activation of NF-kappa-B and CRK/p38 through stimulation of AKT1/NOS3 signaling and nitric oxide production. Exhibits an antimicrobial function in the skin. {ECO:0000269 PubMed:17635925, ECO:0000269 PubMed:18242188}.
Induction: Strongly induced during adipocyte differentiation. {ECO:0000269 PubMed:18242188}.
Ptm: Secreted in an inactive precursor form, prochemerin, which is proteolytically processed by a variety of extracellular proteases to generate forms with differing levels of bioactivity. For example, the removal of six amino acids results in chemerin-156, which exhibits the highest activity, while removal of seven amino acids results in chemerin-155 which has slightly less activity. Some proteases are able to cleave at more than one site and chemerin forms may be sequentially processed by different enzymes to modulate activity levels. The coordinated expression and activity of chemerin-modifying enzymes is essential for regulating its bioactivation, inactivation and, consequently, biological function. Cathepsin G cleaves seven C-terminal amino acids from prochemerin (chemerin-155), elastase is able to cleave six (chemerin-156), eight (chemerin-154) or eleven (chemerin-151), plasmin cleaves five amino acids (chemerin-157), and tryptase cleaves five (chemerin-157) or eight (chemerin-154). Multiple cleavages might be required to fully activate chemerin, with an initial tryptase cleavage resulting in chemerin with low activity (chemerin-157), and a second cleavage by carboxypeptidase N or B producing highly active chemerin (chemerin-156) (By similarity). {ECO:0000250}.
Subcellular Location: Secreted {ECO:0000269 PubMed:17635925, ECO:0000269 PubMed:18242188}.
Tissue Specificity: Expressed in the differentiated adipocytes (at protein level). Abundantly expressed in the liver, adipose tissue including visceral, epididymal, and brown adipose tissue. {ECO:0000269 PubMed:17635925, ECO:0000269 PubMed:17767914, ECO:0000269 PubMed:18242188}.
GO process: brown fat cell differentiation (IDA); chemotaxis (IEA); embryonic digestive tract development (IEA); inflammatory response (IEA); in utero embryonic development (IEA); positive regulation of chemotaxis (IDA); positive regulation of fat cell differentiation (IMP); positive regulation of glucose import in response to insulin stimulus (IDA); positive regulation of macrophage chemotaxis (IEA); positive regulation of protein phosphorylation (IDA); regulation of lipid catabolic process (IMP); retinoid metabolic process (IEA)
GO component: extracellular matrix (IEA); extracellular region (IDA); extracellular vesicular exosome (IEA)
Domains: Cathelicidin; Retinoic acid receptor responder protein 2

Name of this entry: Rarres2, retinoic acid receptor responder (tazarotene induced) 2 (Mus musculus).